CellML model, repository biosimulations/biosimulations-physiome: Models of respiratory rhythm generation in the Pre-Botzinger complex. II. Populations of coupled pacemaker neurons

Publication: PMID 10400967

This CellML model represents a single neuron in a network of cells. This cell model is based on "model 1" published in a preceding paper (Butera et al. 1999) which is also described in CellML as a stand alone CellML 1.0 model. To model inter-cellular coupling a synaptic input current Isyn_e has been added to the model.
The original paper reference is cited below:
Models of respiratory rhythm generation in the Pre-Botzinger complex. II. Populations Of coupled pacemaker neurons, Butera RJ Jr, Rinzel J, Smith JC, 1999, Journal of Neurophysiology, 82, 398-415. PubMed ID: 10400967

Component membrane
  values: V = -50 millivolt, C = 21 picoF, i_app = 0 picoA
  d(V)/dtime = (-(i_NaP + i_Na + i_K + i_L + i_tonic_e + i_syn_e) + i_app) / C
Component fast_sodium_current
  values: E_Na = 50 millivolt, g_Na = 28 nanoS
  i_Na = g_Na * m_infinity^3 * (1 - n) * (V - E_Na)
Component fast_sodium_current_m_gate
  values: theta_m = -34 millivolt, sigma_m = -5 millivolt
  m_infinity = 1 / (1 + exp((V - theta_m) / sigma_m))
Component fast_sodium_current_n_gate
  values: n = 0.01, tau_n_max = 10 millisecond, theta_n = -29 millivolt, sigma_n = -4 millivolt
  d(n)/dtime = (n_infinity - n) / tau_n
  n_infinity = 1 / (1 + exp((V - theta_n) / sigma_n))
  tau_n = tau_n_max / cosh((V - theta_n) / (2 * sigma_n))
Component potassium_current
  values: g_K = 11.2 nanoS, E_K = -85 millivolt
  i_K = g_K * n^4 * (V - E_K)
Component potassium_current_n_gate
  values: n = 0.01, tau_n_max = 10 millisecond, theta_n = -29 millivolt, sigma_n = -4 millivolt
  d(n)/dtime = (n_infinity - n) / tau_n
  n_infinity = 1 / (1 + exp((V - theta_n) / sigma_n))
  tau_n = tau_n_max / cosh((V - theta_n) / (2 * sigma_n))
Component persistent_sodium_current
  values: g_NaP = 2.8 nanoS
  i_NaP = g_NaP * m_infinity * h * (V - E_Na)
Component persistent_sodium_current_m_gate
  values: theta_m = -40 millivolt, sigma_m = -6 millivolt
  m_infinity = 1 / (1 + exp((V - theta_m) / sigma_m))
Component persistent_sodium_current_h_gate
  values: h = 0.46, tau_h_max = 10000 millisecond, theta_h = -48 millivolt, sigma_h = 6 millivolt
  d(h)/dtime = (h_infinity - h) / tau_h
  h_infinity = 1 / (1 + exp((V - theta_h) / sigma_h))
  tau_h = tau_h_max / cosh((V - theta_h) / (2 * sigma_h))
Component leakage_current
  values: g_L = 2.8 nanoS, E_L = -57.5 millivolt
  i_L = g_L * (V - E_L)
Component tonic_current
  values: E_syn_e = 0 millivolt, g_tonic_e = 0 nanoS
  i_tonic_e = g_tonic_e * (V - E_syn_e)
Component synaptic_input
  values: kr = 1, tau_s = 5 millisecond, sigma_s = -5 millivolt, theta_s = -10 millivolt
  i_syn_e = sum_g_syn_e_s * (V - E_syn_e)
  s_infinity = 1 / (1 + exp((V - theta_s) / sigma_s))
  s = ((1 - s) * s_infinity - (-kr * s)) / tau_s